# Upper portion of the hair cortex
Organism: Homo sapiens
Source: UniProt tissue, tissue

Members (2):
- KRTAP19-1, KRTAP7-1